Tyrosine, Tryptophan, and Phenylalanine Metabolism in an organism that the file does not name
Subsystem of Published model iRS605_fixed, a genome-scale metabolic model of an organism that the file does not name. It holds 14 reactions.
The model file names no subsystems; reactions are grouped by the subsystem or pathway that their identifiers have in BiGG, VMH, KEGG or MetaCyc, so a group may be only a fragment of its pathway.

- Anthranilate + 5-Phospho-alpha-D-ribose 1-diphosphate => Diphosphate + N-(5-Phospho-D-ribosyl)anthranilate in the cytosol. anthranilate phosphoribosyltransferase (EC 2.4.2.18), no gene assigned.
- N-(5-Phospho-D-ribosyl)anthranilate => 1-(2-Carboxyphenylamino)-1-deoxy-D-ribulose 5-phosphate in the cytosol. phosphoribosylanthranilate isomerase (irreversible) (EC 5.3.1.24), no gene assigned.
- 1-(2-Carboxyphenylamino)-1-deoxy-D-ribulose 5-phosphate + H+ => C'-(3-Indolyl)-glycerol 3-phosphate + CO2 + H2O in the cytosol. indole-3-glycerol-phosphate synthase (EC 4.1.1.48), no gene assigned.
- C'-(3-Indolyl)-glycerol 3-phosphate + L-Serine => Glyceraldehyde 3-phosphate + H2O + L-Tryptophan in the cytosol. tryptophan synthase (indoleglycerol phosphate) (EC 4.2.1.20), no gene assigned.
- C'-(3-Indolyl)-glycerol 3-phosphate => Glyceraldehyde 3-phosphate + Indole in the cytosol. tryptophan synthase (indoleglycerol phosphate) (EC 4.1.2.8, 4.2.1.20), no gene assigned.
- Indole + L-Serine => H2O + L-Tryptophan in the cytosol. tryptophan synthase (indole) (EC 4.2.1.122, 4.2.1.20), no gene assigned.
- 2-Dehydro-3-deoxy-D-arabino-heptonate 7-phosphate => 3-Dehydroquinate + Phosphate in the cytosol. 3-dehydroquinate synthase (EC 4.2.3.4), no gene assigned.
- 2-Oxoglutarate + L-Phenylalanine <=> L-Glutamate + Phenylpyruvate in the cytosol. phenylalanine transaminase (EC 2.6.1.1, 2.6.1.5, 2.6.1.57), no gene assigned.
- ATP + Shikimate => ADP + H+ + Shikimate 5-phosphate in the cytosol. shikimate kinase (EC 2.7.1.71), no gene assigned.
- Phosphoenolpyruvate + Shikimate 5-phosphate <=> 5-O-(1-Carboxyvinyl)-3-phosphoshikimate + Phosphate in the cytosol. 3-phosphoshikimate 1-carboxyvinyltransferase (EC 2.5.1.19), no gene assigned.
- 5-O-(1-Carboxyvinyl)-3-phosphoshikimate => Chorismate + Phosphate in the cytosol. chorismate synthase (EC 4.2.3.5), no gene assigned.
- Chorismate => Prephenate in the cytosol. chorismate mutase (EC 5.4.99.5), no gene assigned.
- NAD+ + Prephenate => 3-(4-Hydroxyphenyl)pyruvate + CO2 + NADH in the cytosol. prephenate dehydrogenase (EC 1.3.1.12), no gene assigned.
- H+ + Prephenate => CO2 + H2O + Phenylpyruvate in the cytosol. prephenate dehydratase (EC 4.2.1.51, 4.2.1.91), no gene assigned.